Pathway figure: PI3K-AKT-mTOR signaling pathway
Paper: Pushing the envelope in the mTOR pathway. The second generation of inhibitors. Eduardo Vilar, et al. Mol Cancer Ther. ;10(3):395-403. PMC3413411, Figure 1
Candidate Homo sapiens genes, from OCR of the figure and alias matching: IRS1, PTEN, PI3, TSC1, PDK1, DEPTOR, MLST8, RHEB, MTOR, SGK1

Caption: PI3K-AKT-mTOR signaling pathway. A more detailed description of the biology of the mTOR has revealed the presence of two complexes and has led to the development of new drugs targeting specifically these complexes. In addition, feedback loops have been better characterized.Phosphatydilinositol-3-kinase, PI3K; mammalian target of rapamycin, mTOR; mTOR complex, mTORC; tuberous sclerosis complex, TSC; eukaryotic initiation factor 4E binding protein 1, 4E-BP1; ribosomal S6 kinase 1, S6K1; Ras homolog enriched in brain, Rheb; serum- and glucocorticoid-induced protein kinase-1, SGK1; protein kinase C, PKC; insulin receptor-substrate 1, IRS-1; mitogen–activated protein kinase kinase, MEK; receptor tyrosine-kinase, RTK; regulatory-associated protein of mTOR, Raptor; proline-rich AKT substrate of 40 kDa, PRAS40; phosphatase and tensin homolog, PTEN; Phosphatidylinositol (4,5)-bisphosphate, PIP2; Phosphatidylinositol (3,4,5)-trisphosphate, PIP3; phosphoinositide-dependent kinase-1, PDK1.
